3-hydroxypentanoyl-coa (cpd16641) in ModelSEED biochemistry

Formed in:
- H2O + trans-pent-2-enoyl-coa <=> 3-hydroxypentanoyl-coa (rxn12283)
Consumed in:
- NAD + 3-hydroxypentanoyl-coa <=> NADH + 3-oxopentanoyl-coa (rxn12284)